HSL1 (SGD:S000001584)
GO-CAM causal activity model. Organism: Saccharomyces cerevisiae S288C.

Annotated activities:
- HSL1 acts in regulation of cell cycle [mutant phenotype: PMID 8647431]
- HSL1 acts in protein localization to septin ring (input HSL7) [mutant phenotype: PMID 27053666]
- HSL1 acts in G2/M transition of mitotic cell cycle [mutant phenotype: PMID 10490630]
- HSL1 acts in mitotic morphogenesis checkpoint signaling [mutant phenotype: PMID 9925642]
- HSL1 acts in protein catabolic process (input SWE1) [mutant phenotype: PMID 23042131]
- PAH1 has phosphatidate phosphatase activity; part of diacylglycerol biosynthetic process [direct assay: PMID 39009344]
- HSL1 has protein kinase activity [direct assay: PMID 9925642]
- HSL1 has protein serine/threonine kinase activity; directly negatively regulates (-) phosphatidate phosphatase activity; input PAH1; part of negative regulation of diacylglycerol biosynthetic process [direct assay: PMID 39009344]
- HSL1 has protein serine/threonine kinase activity; input HSL7 [mutant phenotype: PMID 11408575]
Other statements:
- HSL1 (located in cellular bud neck septin ring) [direct assay: PMID 9925642]
- HSL1 (located in cellular bud neck) [direct assay: PMID 10805747]